Synthesis Pathway and Protein-Protein Interaction (PPI) Network of the Elevated IGPs Modified by HM Glycans in Tumor
Integrated Proteomic and Glycoproteomic Characterization of Human High-Grade Serous Ovarian Carcinoma. Yingwei Hu, et al. Cell Rep. ;33(3):108276-108276. PMC7970828, F6

(A) The possible mechanism of glycan biosynthesis with the elevated HM glycosylation in ovarian cancer.(B) The PPI network of significantly upregulated HM IGPs in tumors. The annotations were also marked by different colors on the nodes of the involved genes.

Automatic matches of the figure's words to Homo sapiens gene names (unchecked): PRKCSH, MAN1A1, AN, LAMP1, PSAP, RCN1, TNC, CTSD, ASAH1, HLA-DRA, LGMN, GGH, FKBP10, CTSC, GNS, PLOD1, SERPINH1
